Sphingosine
Azumapecten farreri, Comparative Toxicogenomics Database, MeSH D013110

Effects on cell and tissue processes:
- [sodium arsenite affects sphingosine metabolic process] which results in increased abundance of Sphingosine, in Gills (PMID 36459772)
